Reaction: H2O + 8-oxo-dGTP <-> Diphosphate + 8-oxo-dGMP (SABIO-RK)

Arabidopsis thaliana: In phosphorous-containing anhydrides (EC 3.6.1), NUDT1 (Q9CA40). Source: A nudix enzyme removes pyrophosphate from dihydroneopterin triphosphate in the folate synthesis pathway of bacteria and plants (PMID 15611104).
  - H2O + 8-oxo-dGTP => 8-oxo-dGMP + Diphosphate; cofactor Mg2+
Arabidopsis thaliana: 8-oxo-dGTP diphosphatase (EC 3.6.1.55), NUDT1 (Q9CA40). Source: Comprehensive analysis of cytosolic Nudix hydrolases in Arabidopsis thaliana (PMID 15878881).
  - 8-oxo-dGTP + H2O => Diphosphate + 8-oxo-dGMP; cofactor Mg2+; recombinant; pH 8, 37 °C; kcat 0.25 s^-1, kcat/Km(8-oxo-dGTP) 3.7e+04 M^-1 s^-1, concentration(8-oxo-dGTP) 5e-06 to 0.0003 M, Vmax 1.333e-05 ± 1.667e-06 mol s^-1 g^-1, Km(8-oxo-dGTP) 6.8e-06 ± 9e-07 M, concentration(unknown compound) 0.0033 to 0.0167 mg/ml, concentration(Mg2+) 0.005 M
Escherichia coli: 8-oxo-dGTP diphosphatase (EC 3.6.1.55), mutT (P08337). Source: Multiple enzyme activities of Escherichia coli MutT protein for sanitization of DNA and RNA precursor pools (PMID 15850400).
  - H2O + 8-oxo-dGTP => Diphosphate + 8-oxo-dGMP; cofactor Mg2+; rate law Michaelis-Menten; recombinant; pH 8, 30 °C; Vmax/Km(8-oxo-dGTP) 4000 l g^-1 s^-1, concentration(8-oxo-dGTP) 1e-07 to 4e-06 M, Km(8-oxo-dGTP) 8.1e-08 M, concentration(Mg2+) 0.008 M, Vmax 0.0003333 mol s^-1 g^-1
Escherichia coli: ATP diphosphatase (EC 3.6.1.8).
  - 8-oxo-dGTP + H2O => Diphosphate + 8-oxo-dGMP; rate law Michaelis-Menten; recombinant; pH 9.6, 37 °C; kcat/Km(8-oxo-dGTP) 333.3 M^-1 s^-1, Km(8-oxo-dGTP) 0.00036 ± 5e-05 M, Vmax 3.833e-06 ± 1.667e-07 mol s^-1 g^-1, kcat 0.12 ± 0.006667 s^-1, concentration(Mg2+) 0.005 M, concentration(8-oxo-dGTP) 3e-05 to 0.0015 M, concentration(unknown compound) 0.05 mg/ml
Homo sapiens: 2-hydroxy-dATP diphosphatase (EC 3.6.1.56), NUDT1 (P36639). Source: Crystal structure of human MTH1 and the 8-oxo-dGMP product complex (PMID 21787772).
  - 8-oxo-dGTP + H2O => 8-oxo-dGMP + Diphosphate; rate law Michaelis-Menten; recombinant; pH 7.5, 22 °C; concentration(8-oxo-dGTP) 2.5e-06 to 3.5e-05 M, kcat/Km(8-oxo-dGTP) 2.5e+05 ± 5e+04 M^-1 s^-1, Km(8-oxo-dGTP) 1.32e-05 ± 2.5e-06 M, kcat 3.3 ± 0.3 s^-1
Homo sapiens: nucleoside-triphosphate diphosphatase (EC 3.6.1.9), NUDT1 (P36639). Source: Crystal structure, biochemical and cellular activities demonstrate separate functions of MTH1 and MTH2 (PMID 26238318).
  - 8-oxo-dGTP + H2O => 8-oxo-dGMP + Diphosphate; rate law Michaelis-Menten; recombinant; pH 7.5, 22 °C; Km(8-oxo-dGTP) 1.02e-05 ± 8e-07 M, kcat 8.6 ± 0.3 s^-1, kcat/Km(8-oxo-dGTP) 8.402e+05 ± 3.05e+04 M^-1 s^-1, concentration(unknown compound) 2.5e-10 M, concentration(8-oxo-dGTP) 0 to 0.0001 M
Homo sapiens: nucleoside-triphosphate diphosphatase (EC 3.6.1.9), NUDT15 (Q9NV35). Source: Crystal structure, biochemical and cellular activities demonstrate separate functions of MTH1 and MTH2 (PMID 26238318).
  - H2O + 8-oxo-dGTP => 8-oxo-dGMP + Diphosphate; rate law Michaelis-Menten; recombinant; pH 7.5, 22 °C; kcat/Km(8-oxo-dGTP) 3600 ± 700 M^-1 s^-1, Km(8-oxo-dGTP) 0.00045 ± 1.5e-05 M, concentration(unknown compound) 8e-09 M, kcat 1.6 ± 0.3 s^-1, concentration(8-oxo-dGTP) 0 to 0.0001 M
Mus musculus: nucleoside-triphosphate diphosphatase (EC 3.6.1.9), Nudt15 (Q8BG93). Source: Mouse MTH2 protein which prevents mutations caused by 8-oxoguanine nucleotides (PMID 12767940).
  - 8-oxo-dGTP + H2O => 8-oxo-dGMP + Diphosphate; cofactor Mg2+; rate law Michaelis-Menten; recombinant; pH 8, 30 °C; concentration(8-oxo-dGTP) 1e-05 to 0.0002 M, concentration(Mg2+) 0.008 M, Km(8-oxo-dGTP) 3.2e-05 M
Mycobacterium smegmatis: ATP diphosphatase (EC 3.6.1.8).
  - H2O + 8-oxo-dGTP => Diphosphate + 8-oxo-dGMP; rate law Michaelis-Menten; recombinant; pH 9.6, 37 °C; Vmax 2.667e-06 ± 1.667e-07 mol s^-1 g^-1, Km(8-oxo-dGTP) 0.00016 ± 2e-05 M, concentration(Mg2+) 0.005 M, kcat 0.09833 ± 0.003333 s^-1, concentration(unknown compound) 0.05 mg/ml, kcat/Km(8-oxo-dGTP) 600 M^-1 s^-1, concentration(8-oxo-dGTP) 3e-05 to 0.0015 M
Mycobacterium tuberculosis: ATP diphosphatase (EC 3.6.1.8).
  - 8-oxo-dGTP + H2O => 8-oxo-dGMP + Diphosphate; rate law Michaelis-Menten; recombinant; pH 9.6, 37 °C; Vmax 2.333e-06 ± 1.667e-07 mol s^-1 g^-1, concentration(Mg2+) 0.005 M, Km(8-oxo-dGTP) 0.00011 ± 2e-05 M, concentration(unknown compound) 0.05 mg/ml, kcat 0.08667 ± 0.003333 s^-1, kcat/Km(8-oxo-dGTP) 783.3 M^-1 s^-1, concentration(8-oxo-dGTP) 3e-05 to 0.0015 M